γ-coniciene and coniine biosynthesis

Source: MetaCyc pathway diagram

Identifier: PWY-5748

Processes:
1. 5-oxooctanal + ala => 8-aminooctan-4-one + pyruvate
   catalysed by: L-alanine:5-ketooctanal aminotransferase B (inhibited by glyoxylate); L-alanine:5-ketooctanal aminotransferase A (inhibited by pyruvate, glyoxylate)
2. 8-aminooctan-4-one => γ-coniceine + H2O
3. A(H2) + O2 + γ-coniceine => 5-hydroxy-γ-coniceine + A + H+ + H2O
4. A(H2) + 5-hydroxy-γ-coniceine + H+ => A + pseudo-conhydrine
5. A(H2) + γ-coniceine + O2 => conhydrinone + H2O + A
6. conhydrinone + A(H2) => conhydrine + A
7. NADPH + H+ + γ-coniceine => coniine + NADP+
   catalysed by: γ-coniceine reductase
8. coniine + SAM => H+ + methylconiine + SAH
   catalysed by: coniine methyltransferase (inhibited by p-chloromercuribenzoate, iodoacetamide, N-methylmaleimide)
